EC 3.1.3.55: caldesmon-phosphatase (BRENDA)

Ngai, P.K.; Walsh, M.P. Inhibition of smooth muscle actin-activated myosin Mg2+-ATPase activity by caldesmon (1984), J. Biol. Chem., 259, 13656-13659.
Organisms: Gallus gallus
Natural substrates and products: caldesmon phosphate + H2O -> caldesmon + phosphate
Source tissue: gizzard; muscle

Pato, M.D.; Sutherland, C.; Winder, S.J.; Walsh, M.P. Smooth-muscle caldesmon phosphatase is SMP-I, a type 2A protein phosphatase (1993), Biochem. J., 293, 35-41.
Organisms: Gallus gallus, Meleagris gallopavo
Natural substrates and products: caldesmon phosphate + H2O -> caldesmon + phosphate [Gallus gallus, Meleagris gallopavo]
Substrates and products: caldesmon phosphate + H2O -> caldesmon + phosphate [Gallus gallus, Meleagris gallopavo]; caldesmon phosphate + H2O 3 forms of caldesmon: caldesmon phosphorylated by Ca2+/calmodulin-dependent protein kinase II (CaM kinase II), caldesmon phosphorylated by cdc2 kinase, caldesmon phosphorylated by protein kinase C (PKC); products: caldesmon + phosphate [Gallus gallus, Meleagris gallopavo]; phosphorylated calponin + H2O -> calponin + phosphate [Gallus gallus, Meleagris gallopavo]; phosphorylated myosin LC20 + H2O -> myosin LC20 + phosphate [Gallus gallus, Meleagris gallopavo]
Localisation: cytosol [Gallus gallus, Meleagris gallopavo]
Source tissue: gizzard [Gallus gallus, Meleagris gallopavo]; muscle [Gallus gallus, Meleagris gallopavo]
Subunits: x * 38000 catalytic subunit + x * 55000 + x * 60000, SDS-PAGE [Gallus gallus]
Molecular weight: 38000 x * 38000 catalytic subunit + x * 55000 + x * 60000, SDS-PAGE [Gallus gallus]; 55000 x * 38000 catalytic subunit + x * 55000 + x * 60000, SDS-PAGE [Gallus gallus]; 60000 x * 38000 catalytic subunit + x * 55000 + x * 60000, SDS-PAGE [Gallus gallus]
Temperature optimum: 30 assay at [Gallus gallus, Meleagris gallopavo]
Storage: -80°C [Gallus gallus]
KM (mM): 0.0019 caldesmon pH 7.5, 30°C, caldesmon phosphorylated by PKC cdc2 [Meleagris gallopavo]; 0.0022 caldesmon pH 7.5, 30°C, caldesmon phosphorylated by PKC [Meleagris gallopavo]; 0.0032 caldesmon pH 7.5, 30°C, caldesmon phosphorylated by PKC CaM kinase II [Meleagris gallopavo]; 0.0143 calponin pH 7.5, 30°C, calponin phosphorylated by PKC [Meleagris gallopavo]
pH Optimum: 7.5 assay at [Gallus gallus, Meleagris gallopavo]

Wong, N.A.; Wingate, J.; Colling, R. A study of alpha5 chain of collagen IV, caldesmon, placental alkaline phosphatase and smoothelin as immunohistochemical markers of gastrointestinal smooth muscle neoplasms (2014), J. Clin. Pathol., 67, 105-111.
Organisms: Homo sapiens
Source tissue: gastrointestinal stromal tumor cell; smooth muscle (smooth muscle neoplasm)
Application: medicine (as an immunomarker for smooth muscle neoplasms, caldesmon has a sensitivity of 100% (31 out of 31 smooth muscle neoplasms show positivity) and a specificity of 80% (89 out of 111 non-smooth muscle neoplasms do not show positivity))
Names used: caldesmon